MNXR207305: reaction in the MetaNetX namespace

Reaction: PMF [side 1] + L-citrulline [side 1] + L-arginine [side 2] = PMF [side 2] + L-citrulline [side 2] + L-arginine [side 1]
Mass and charge balanced. Transport between compartments.
Compounds:
- PMF (MNXM01; mnx:PMF), H, charge 1, SMILES [H+]
- L-citrulline (MNXM1582139; vmhM:citr_L), C6H13N3O3, charge 0, SMILES NC(=O)NCCC[C@H]([NH3+])C(=O)[O-]
- L-arginine (MNXM739527; chebi:32682), C6H15N4O2, charge 1, SMILES NC(=[NH2+])NCCC[C@H]([NH3+])C(=O)[O-]

The same reaction in each source database:
- VMH r2402: h [cytosol] + L-arginine [mitochondrion] + L-citrulline [cytosol] => h [mitochondrion] + L-arginine [cytosol] + L-citrulline [mitochondrion]
